UMP biosynthesis via de novo pathway in Metarhizium anisopliae (Entomophthora anisopliae)

Class: Pyrimidine metabolism

Sub-pathway: UMP from orotate
Step 1 of 2: Orotate phosphoribosyltransferase, gene URA5, UniProt O42767, EC 2.4.2.10
  orotidine 5'-phosphate + diphosphate = orotate + 5-phospho-alpha-D-ribose 1-diphosphate [RHEA:10380]
